Compound: Biondinin B
KEGG compound C17849

Properties
  Formula: C22H28O7
  Exact mass: 404.1835
  Mol weight: 404.45

Cross-references
  PubChem: 163311851
  ChEBI: 178561
